A glycan

Properties
* Mass: 2151 (Asn)
* Composition: (Gal)4 (GlcNAc)5 (Man)3 (Asn)1

This glycan is (Gal)4 (GlcNAc)5 (Man)3 (Asn)1.
KEGG glycan G11496

Cross-references
* GlyTouCan: G38549YL
* JCGGDB: JCGG-STR015593

References
* Bublitz R et al. Structural study on the carbohydrate moiety of calf intestinal alkaline phosphatase. J Mass Spectrom 36:960-72 (2001) PMID:11523097
